hup (ZFIN:ZDB-GENE-070117-2113)
GO-CAM causal activity model. Organism: Danio rerio.

Annotated activities:
- ZDB-GENE-070117-2113 acts causally upstream of or within regulation of muscle contraction [PMID 9007234]
- ZDB-GENE-070117-2113 acts causally upstream of or within head development [PMID 9007234]
- ZDB-GENE-070117-2113 acts causally upstream of or within notochord development [PMID 9007234]